iYS1720: Inorganic Ion Transport and Metabolism
Organism: Salmonella pan-reactome
135 reactions and 77 genes.

1. Calcium (Ca+2) transport out via proton antiport (periplasm)
   Calcium [cytosol] + H+ [periplasm] => Calcium [periplasm] + H+ [cytosol]
   Genes: ChaA [STM1771]
   MetaNetX MNXR96437

2. Calcium / sodium antiporter (1:1)
   Calcium [cytosol] + Sodium [periplasm] <=> Calcium [periplasm] + Sodium [cytosol]
   Genes: YrbG [STM3314]
   Rhea 29258, 29256; MetaNetX MNXR96460

3. Gold Au 1 ABC transporter periplasm
   ATP [cytosol] + Gold-Au [cytosol] + H2O [cytosol] => ADP [cytosol] + Gold-Au [periplasm] + H+ [cytosol] + Phosphate [cytosol]
   Genes: None [STM0353]
   MetaNetX MNXR96144

4. Chloride transport out via proton antiport (2:1) (periplasm)
   2 Chloride [periplasm] + H+ [cytosol] => 2 Chloride [cytosol] + H+ [periplasm]
   Genes: YadQ [STM0203] or None [STM1490]
   Rhea 29569, 29567; MetaNetX MNXR96796

5. Coprogen(Fe(III)) reductase
   2 Coprogen + Flavin adenine dinucleotide reduced => 2 Coprogen unloaded (no Fe(III)) + Flavin adenine dinucleotide oxidized + 2 Fe2+ + 2 H+  (cytosol)
   MetaNetX MNXR96868

6. Coprogen unloaded secretion
   Coprogen unloaded (no Fe(III)) [cytosol] + H+ [periplasm] => Coprogen unloaded (no Fe(III)) [periplasm] + H+ [cytosol]
   MetaNetX MNXR96872

7. Coprogen unloaded secretion (extracellular)
   Coprogen unloaded (no Fe(III)) [periplasm] + H+ [periplasm] => Coprogen unloaded (no Fe(III)) [extracellular space] + H+ [cytosol]
   MetaNetX MNXR96871

8. Coprogen Fe-loading reaction (spontaneaous)
   Coprogen unloaded (no Fe(III)) + Iron (Fe3+) => Coprogen  (extracellular space)
   Genes: none (spontaneous)
   MetaNetX MNXR96874

9. Coprogen(Fe(III)) reductase
   2 Coprogen + Reduced FMN => 2 Coprogen unloaded (no Fe(III)) + 2 Fe2+ + FMN + 2 H+  (cytosol)
   MetaNetX MNXR96869

10. Coprogen(Fe(III)) reductase
   2 Coprogen + Reduced riboflavin => 2 Coprogen unloaded (no Fe(III)) + 2 Fe2+ + 2 H+ + Riboflavin  (cytosol)
   MetaNetX MNXR96870

11. Copper (Cu +1) ABC transporter (periplasm), EC 3.6.3.54
   ATP [cytosol] + Cu+ [cytosol] + H2O [cytosol] => ADP [cytosol] + Cu+ [periplasm] + H+ [cytosol] + Phosphate [cytosol]
   Genes: CopA [STM0498]
   Rhea 25795, 25794; MetaNetX MNXR96949

12. Cuprous Oxidase (Cu+1), EC 1.16.3
   4 Cu+ + 4 H+ + O2 => 4 Copper + 2 H2O  (periplasm)
   Genes: CueO [STM0168]
   Rhea 30086, 30085; MetaNetX MNXR96948

13. Copper transport in via permease (no H+)
   Copper [periplasm] => Copper [cytosol]
   Genes: YgiE [STM3190]
   Rhea 28705, 28706; MetaNetX MNXR96951

14. Copper (Cu+2) ABC transporter (periplasm), EC 3.6.3.4
   ATP [cytosol] + Copper [cytosol] + H2O [cytosol] => ADP [cytosol] + Copper [periplasm] + H+ [cytosol] + Phosphate [cytosol]
   Genes: ZntA [STM3576]
   Rhea 10376, 10377; MetaNetX MNXR96950

15. Iron (II) transport in via proton symport (periplasm)
   Fe2+ [periplasm] + H+ [periplasm] => Fe2+ [cytosol] + H+ [cytosol]
   Genes: MntH [STM2408]
   Rhea 29579, 29582; MetaNetX MNXR99501

16. Iron (+2) transport in via permease (no H+)
   Fe2+ [periplasm] => Fe2+ [cytosol]
   Genes: YgiE [STM3190] or C_RS11495 or C_RS11490
   Rhea 28488, 28487; MetaNetX MNXR99505

17. Ferric 2,3-dihydroxybenzoylserine transport via ABC system (periplasm)
   ATP [cytosol] + Ferric 2,3-dihydroxybenzoylserine [periplasm] + H2O [cytosol] => ADP [cytosol] + Ferric 2,3-dihydroxybenzoylserine [cytosol] + H+ [cytosol] + Phosphate [cytosol]
   Genes: FepB [STM0594] and FepC [STM0590] and FepD [STM0592] and FepG [STM0591]
   MetaNetX MNXR99511

18. Release of Fe(III) from ferric 2,3-dihydroxybenzoylserine
   Ferric 2,3-dihydroxybenzoylserine => 2,3-dihydroxybenzoylserine + Iron (Fe3+)  (cytosol)
   MetaNetX MNXR99510

19. Ferrichrome transport via ABC system (periplasm), EC 3.6.3.34
   ATP [cytosol] + Ferrichrome [periplasm] + H2O [cytosol] => ADP [cytosol] + Ferrichrome [cytosol] + H+ [cytosol] + Phosphate [cytosol]
   Genes: FhuB [STM0194] and FhuC [STM0192] and FhuD [STM0193]
   MetaNetX MNXR99535

20. Ferrichrome reductase
   Flavin adenine dinucleotide reduced + 2 Ferrichrome => Flavin adenine dinucleotide oxidized + 2 Fe2+ + 2 Ferrichrome minus Fe(III) + 2 H+  (cytosol)
   MetaNetX MNXR99530

21. Ferrichrome (minus Fe) secretion (to periplasm)
   Ferrichrome minus Fe(III) [cytosol] + H+ [periplasm] => Ferrichrome minus Fe(III) [periplasm] + H+ [cytosol]
   MetaNetX MNXR99534

22. Ferrichrome (minus Fe) secretion (to extracellular)
   Ferrichrome minus Fe(III) [periplasm] + H+ [periplasm] => Ferrichrome minus Fe(III) [extracellular space] + H+ [cytosol]
   MetaNetX MNXR99533

23. Ferrichrome Fe(III)-loading reaction (spontaneous)
   Iron (Fe3+) + Ferrichrome minus Fe(III) => Ferrichrome  (extracellular space)
   Genes: none (spontaneous)
   MetaNetX MNXR99536

24. Ferrichrome reductase
   2 Ferrichrome + Reduced FMN => 2 Fe2+ + 2 Ferrichrome minus Fe(III) + FMN + 2 H+  (cytosol)
   MetaNetX MNXR99531

25. Ferrichrome reductase
   2 Ferrichrome + Reduced riboflavin => 2 Fe2+ + 2 Ferrichrome minus Fe(III) + 2 H+ + Riboflavin  (cytosol)
   MetaNetX MNXR99532

26. Hydrogen sulfide oxidation
   Hydrogen sulfide + 2 O2 => 2 H+ + Sulfate  (cytosol)
   MetaNetX MNXR100493

27. Mercury (Hg+2) ABC transporter (periplasm)
   ATP [cytosol] + H2O [cytosol] + Mercury charged 2 [cytosol] => ADP [cytosol] + H+ [cytosol] + Mercury charged 2 [periplasm] + Phosphate [cytosol]
   Genes: ZntA [STM3576]
   MetaNetX MNXR100623

28. Magnesium (Mg+2) transport in/out via proton antiport (periplasm)
   2 H+ [cytosol] + Magnesium [periplasm] <=> 2 H+ [periplasm] + Magnesium [cytosol]
   MetaNetX MNXR101508

29. Magnesium (+2) transport in via diffusion
   Magnesium [periplasm] => Magnesium [cytosol]
   Genes: CorA [STM3952]
   Rhea 29827, 29828; MetaNetX MNXR101507

30. Molybdate transport via ABC system (periplasm), EC 3.6.3.29
   ATP [cytosol] + H2O [cytosol] + Molybdate [periplasm] => ADP [cytosol] + H+ [cytosol] + Molybdate [cytosol] + Phosphate [cytosol]
   Genes: (CysA [STM2441] and CysP [STM2444] and CysU [STM2443] and CysW [STM2442]) or (ModA [STM0781] and ModB [STM0782] and ModC [STM0783]) or (CysA [STM2441] and CysU [STM2443] and CysW [STM2442] and Sbp [STM4063])
   Rhea 22020, 22023; MetaNetX MNXR101689

31. Nitrious oxide transport (diffusion)
   Nitrous oxide [periplasm] <=> Nitrous oxide [cytosol]
   Genes: none (spontaneous)
   MetaNetX MNXR101797

32. Sodium proton antiporter (H:NA is 1.5) (periplasm)
   3 H+ [periplasm] + 2 Sodium [cytosol] => 3 H+ [cytosol] + 2 Sodium [periplasm]
   Genes: NhaB [STM1806]
   Rhea 29249, 29250; MetaNetX MNXR101914

33. Sodium proton antiporter (H:NA is 2) (periplasm)
   2 H+ [periplasm] + Sodium [cytosol] => 2 H+ [cytosol] + Sodium [periplasm]
   Genes: NhaA [STM0039]
   Rhea 29252, 29251; MetaNetX MNXR101915

34. Ammonia reversible transport (periplasm)
   Ammonium [periplasm] <=> Ammonium [cytosol]
   Genes: AmtB [STM0463] (can also be spontaneous)
   Rhea 28749, 28748; MetaNetX MNXR101950

35. NO transport (diffusion)
   Nitric oxide [periplasm] <=> Nitric oxide [cytosol]
   Genes: none (spontaneous)
   MetaNetX MNXR101998

36. O2 transport via diffusion (periplasm)
   O2 [periplasm] <=> O2 [cytosol]
   Genes: none (spontaneous)
   MetaNetX MNXR102090

37. Phosphate reversible transport via symport (periplasm)
   H+ [periplasm] + Phosphate [periplasm] <=> H+ [cytosol] + Phosphate [cytosol]
   Genes: PitA [STM3589]
   Rhea 29939, 29941; MetaNetX MNXR102872

38. Phosphate transport via ABC system (uptake, periplasm), EC 3.6.3.27
   ATP [cytosol] + H2O [cytosol] + Phosphate [periplasm] => ADP [cytosol] + H+ [cytosol] + 2 Phosphate [cytosol]
   Genes: PstA [STM3855] and PstB [STM3854] and PstC [STM3856] and PstS [STM3857]
   Rhea 24441, 24442; MetaNetX MNXR102870

39. SO2 transport via diffusion (periplasm)
   Sulfur dioxide [periplasm] <=> Sulfur dioxide [cytosol]
   Genes: none (spontaneous)
   MetaNetX MNXR104456

40. Sulfate transport via ABC system (periplasm), EC 3.6.3.25
   ATP [cytosol] + H2O [cytosol] + Sulfate [periplasm] => ADP [cytosol] + H+ [cytosol] + Phosphate [cytosol] + Sulfate [cytosol]
   Genes: (CysA [STM2441] and CysU [STM2443] and CysW [STM2442] and Sbp [STM4063]) or (ModA [STM0781] and ModB [STM0782] and ModC [STM0783]) or (CysA [STM2441] and CysP [STM2444] and CysU [STM2443] and CysW [STM2442])
   Rhea 10192, 10193; MetaNetX MNXR104655

41. Thiosulfate transport via ABC system (periplasm), EC 3.6.3.25
   ATP [cytosol] + H2O [cytosol] + Thiosulfate [periplasm] => ADP [cytosol] + H+ [cytosol] + Phosphate [cytosol] + Thiosulfate [cytosol]
   Genes: (CysA [STM2441] and CysP [STM2444] and CysU [STM2443] and CysW [STM2442]) or (CysA [STM2441] and CysU [STM2443] and CysW [STM2442] and Sbp [STM4063])
   Rhea 29872, 29873; MetaNetX MNXR104964

42. Tungstate transport via ABC system (periplasm), EC 3.6.3.55
   ATP [cytosol] + H2O [cytosol] + Tungstate [periplasm] => ADP [cytosol] + H+ [cytosol] + Phosphate [cytosol] + Tungstate [cytosol]
   Genes: ModA [STM0781] and ModB [STM0782] and ModC [STM0783]
   Rhea 35030, 35028; MetaNetX MNXR104978

43. Salmochelin S4 Fe III transport via ABC system periplasm
   ATP [cytosol] + H2O [cytosol] + Salmochelin-S4-Fe-III [periplasm] => ADP [cytosol] + H+ [cytosol] + Phosphate [cytosol] + Salmochelin-S4-Fe-III [cytosol]
   Genes: FepB [STM0594] and FepC [STM0590] and FepD [STM0592] and FepG [STM0591]
   MetaNetX MNXR104256

44. Salmochelin S4 Fe III reduction Fe III unloading
   Flavin adenine dinucleotide reduced + 2 Salmochelin-S4-Fe-III => Flavin adenine dinucleotide oxidized + 2 Fe2+ + 2 H+ + 2 Salmochelin-S4  (cytosol)
   Genes: IroD [STM2775]
   MetaNetX MNXR104253

45. Salmochelin S4 Fe III reduction Fe III unloading
   Reduced FMN + 2 Salmochelin-S4-Fe-III => 2 Fe2+ + FMN + 2 H+ + 2 Salmochelin-S4  (cytosol)
   Genes: IroD [STM2775]
   MetaNetX MNXR104254

46. Salmochelin S4 Fe III reduction Fe III unloading
   Reduced riboflavin + 2 Salmochelin-S4-Fe-III => 2 Fe2+ + 2 H+ + Riboflavin + 2 Salmochelin-S4  (cytosol)
   Genes: IroD [STM2775]
   MetaNetX MNXR104255

47. Salmochelin S4 transport secretion periplasm
   H+ [periplasm] + Salmochelin-S4 [periplasm] => H+ [cytosol] + Salmochelin-S4 [extracellular space]
   MetaNetX MNXR104261

48. Salmochelin S4 Fe III binding spontaneous
   Iron (Fe3+) + Salmochelin-S4 => Salmochelin-S4-Fe-III  (extracellular space)
   Genes: none (spontaneous)
   MetaNetX MNXR104257

49. Iron (II) transport via ABC system (periplasm)
   ATP [cytosol] + Fe2+ [periplasm] + H2O [cytosol] => ADP [cytosol] + Fe2+ [cytosol] + H+ [cytosol] + Phosphate [cytosol]
   Genes: FeoB [STM3506] or (SitA [STM2861] and SitB [STM2862] and SitC [STM2863] and SitD [STM2864])
   MetaNetX MNXR99504

50. Magnesium (Mg+2) ABC transporter (ubtake, periplasm), EC 3.6.3.2
   ATP [cytosol] + H2O [cytosol] + Magnesium [periplasm] => ADP [cytosol] + H+ [cytosol] + Magnesium [cytosol] + Phosphate [cytosol]
   Genes: MgtA [STM4456] or MgtB [STM3763]
   Rhea 10261, 10262; MetaNetX MNXR101505

51. Sodium transport out via proton antiport (cytoplasm to periplasm)
   H+ [periplasm] + Sodium [cytosol] => H+ [cytosol] + Sodium [periplasm]
   Genes: MdfA [STM0866] or ChaA [STM1771] or None [STM1556]
   Rhea 29422, 29420; MetaNetX MNXR101803

52. Enterobactin hydrolase
   Enterochelin [periplasm] + H2O [cytosol] => 2-3-dihydroxybenzoylserine trimer [periplasm]
   Genes: IroE [STM2776]
   MetaNetX MNXR97939

53. 23dhbsz secretion
   2-3-dihydroxybenzoylserine trimer [periplasm] => 2-3-dihydroxybenzoylserine trimer [extracellular space]
   MetaNetX MNXR97374

54. 23dhbsz3 Fe III sequestration
   2-3-dihydroxybenzoylserine trimer + Iron (Fe3+) => 2-3-dihydroxybenzoylserine trimer-Fe-III  (extracellular space)
   Genes: none (spontaneous)
   MetaNetX MNXR97372

55. 23dhbsz3  Fe III import
   2-3-dihydroxybenzoylserine trimer-Fe-III [extracellular space] + H+ [periplasm] => 2-3-dihydroxybenzoylserine trimer-Fe-III [periplasm] + H+ [cytosol]
   Genes: (CirA [STM2199] or FepA [STM0585] or IroN [STM2777]) and (TonB [STM1737] and ExbB [STM3159] and ExbD [STM3158])
   MetaNetX MNXR97373

56. 23dhbsz3 Fe III transport via ABC system periplasm
   ATP [cytosol] + 2-3-dihydroxybenzoylserine trimer-Fe-III [periplasm] + H2O [cytosol] => ADP [cytosol] + 2-3-dihydroxybenzoylserine trimer-Fe-III [cytosol] + H+ [cytosol] + Phosphate [cytosol]
   MetaNetX MNXR97371

57. Fe3dhbzs3 Fe III reduction and offloading
   Flavin adenine dinucleotide reduced + 2 2-3-dihydroxybenzoylserine trimer-Fe-III => 2 2-3-dihydroxybenzoylserine trimer + Flavin adenine dinucleotide oxidized + 2 Fe2+ + 2 H+  (cytosol)
   Genes: IroD [STM2775] or Fes [STM0586]
   MetaNetX MNXR99539

58. 23DHBS polymer hydrolase
   2-3-dihydroxybenzoylserine trimer + H2O => 2-3-dihydroxybenzoylserine dimer + 2,3-dihydroxybenzoylserine  (cytosol)
   Genes: IroD [STM2775] or Fes [STM0586]
   MetaNetX MNXR97376

59. 23DHBS polymer hydrolase
   2-3-dihydroxybenzoylserine dimer + H2O => 2 2,3-dihydroxybenzoylserine  (cytosol)
   Genes: IroD [STM2775] or Fes [STM0586]
   MetaNetX MNXR97375

60. Fe3dhbzs3 Fe III reduction and offloading
   2 2-3-dihydroxybenzoylserine trimer-Fe-III + Reduced FMN => 2 2-3-dihydroxybenzoylserine trimer + 2 Fe2+ + FMN + 2 H+  (cytosol)
   Genes: IroD [STM2775] or Fes [STM0586]
   MetaNetX MNXR99540

61. Fe3dhbzs3 Fe III reduction and offloading
   2 2-3-dihydroxybenzoylserine trimer-Fe-III + Reduced riboflavin => 2 2-3-dihydroxybenzoylserine trimer + 2 Fe2+ + 2 H+ + Riboflavin  (cytosol)
   Genes: IroD [STM2775] or Fes [STM0586]
   MetaNetX MNXR99541

62. Salmochelin s4 hydrolase
   H2O + Salmochelin-S4 => Salmochelin-S2  (periplasm)
   Genes: IroE [STM2776]
   MetaNetX MNXR104259

63. Salmochelin s2 secretion
   Salmochelin-S2 [periplasm] => Salmochelin-S2 [extracellular space]
   MetaNetX MNXR104251

64. Salmochelin s2 Fe III sequestration
   Iron (Fe3+) + Salmochelin-S2 => Salmochelin-S2-Fe-III  (extracellular space)
   Genes: none (spontaneous)
   MetaNetX MNXR104248

65. Salmochelin s2 Fe III import
   H+ [periplasm] + Salmochelin-S2-Fe-III [extracellular space] => H+ [cytosol] + Salmochelin-S2-Fe-III [periplasm]
   Genes: IroN [STM2777]
   MetaNetX MNXR104249

66. Salmochelin s2 Fe III transport via ABC system periplasm
   ATP [cytosol] + H2O [cytosol] + Salmochelin-S2-Fe-III [periplasm] => ADP [cytosol] + H+ [cytosol] + Phosphate [cytosol] + Salmochelin-S2-Fe-III [cytosol]
   Genes: FepB [STM0594] and FepC [STM0590] and FepD [STM0592] and FepG [STM0591]
   MetaNetX MNXR104247

67. Salmochelin s2 Fe III reduction and offloading
   Flavin adenine dinucleotide reduced + 2 Salmochelin-S2-Fe-III => Flavin adenine dinucleotide oxidized + 2 Fe2+ + 2 H+ + 2 Salmochelin-S2  (cytosol)
   Genes: IroD [STM2775]
   MetaNetX MNXR104244

68. Salmochelin s2 hydrolase
   H2O + Salmochelin-S2 => Salmochelin-S1 + Salmochelin-SX  (cytosol)
   Genes: IroD [STM2775]
   MetaNetX MNXR104250

69. Salmochelin s1 hydrolase
   H2O + Salmochelin-S1 => 2,3-dihydroxybenzoylserine + Salmochelin-SX  (cytosol)
   Genes: IroD [STM2775]
   MetaNetX MNXR104243

70. Salmochelin s2 Fe III reduction and offloading
   Reduced FMN + 2 Salmochelin-S2-Fe-III => 2 Fe2+ + FMN + 2 H+ + 2 Salmochelin-S2  (cytosol)
   Genes: IroD [STM2775]
   MetaNetX MNXR104245

71. Salmochelin s2 Fe III reduction and offloading
   Reduced riboflavin + 2 Salmochelin-S2-Fe-III => 2 Fe2+ + 2 H+ + Riboflavin + 2 Salmochelin-S2  (cytosol)
   Genes: IroD [STM2775]
   MetaNetX MNXR104246

72. Salmochelin s4 fe3 hydrolase
   H2O + Salmochelin-S4-Fe-III => Salmochelin-S2-Fe-III  (periplasm)
   Genes: IroE [STM2776]
   MetaNetX MNXR104252

73. Enterochelin transport (secretion periplasm)
   Enterochelin [periplasm] + H+ [periplasm] => Enterochelin [extracellular space] + H+ [cytosol]
   Genes: TolC [STM3186]
   MetaNetX MNXR99548

74. Enterobactin Fe(III) binding (spontaneous)
   Enterochelin + Iron (Fe3+) => Fe-enterobactin  (extracellular space)
   Genes: none (spontaneous)
   MetaNetX MNXR99547

75. Ferrioxamine Fe III reduction and offloading
   Flavin adenine dinucleotide reduced + 2 Ferrioxamine-B-fe => Flavin adenine dinucleotide oxidized + 2 Fe2+ + 2 Ferrioxamine-B + 2 H+  (cytosol)
   Genes: UbiB [STM3979]
   MetaNetX MNXR143104

76. Ferrioxamine Fe III reduction and offloading
   2 Ferrioxamine-B-fe + Reduced FMN => 2 Fe2+ + 2 Ferrioxamine-B + FMN + 2 H+  (cytosol)
   Genes: UbiB [STM3979]
   MetaNetX MNXR143105

77. Ferrioxamine Fe III reduction and offloading
   2 Ferrioxamine-B-fe + Reduced riboflavin => 2 Fe2+ + 2 Ferrioxamine-B + 2 H+ + Riboflavin  (cytosol)
   Genes: UbiB [STM3979]
   MetaNetX MNXR143106

78. Ferrioxamine Fe III reduction and offloading
   Flavin adenine dinucleotide reduced + 2 Ferrioxamine-E-fe => Flavin adenine dinucleotide oxidized + 2 Fe2+ + 2 Ferrioxamine-E + 2 H+  (cytosol)
   Genes: UbiB [STM3979]
   MetaNetX MNXR99568

79. Ferrioxamine Fe III reduction and offloading
   2 Ferrioxamine-E-fe + Reduced FMN => 2 Fe2+ + 2 Ferrioxamine-E + FMN + 2 H+  (cytosol)
   Genes: UbiB [STM3979]
   MetaNetX MNXR99569

80. Ferrioxamine Fe III reduction and offloading
   2 Ferrioxamine-E-fe + Reduced riboflavin => 2 Fe2+ + 2 Ferrioxamine-E + 2 H+ + Riboflavin  (cytosol)
   Genes: UbiB [STM3979]
   MetaNetX MNXR99570

81. Ferrioxamine Fe III reduction and offloading
   Flavin adenine dinucleotide reduced + 2 Ferrioxamine-G-fe => Flavin adenine dinucleotide oxidized + 2 Fe2+ + 2 Ferrioxamine-G + 2 H+  (cytosol)
   Genes: UbiB [STM3979]
   MetaNetX MNXR99574

82. Ferrioxamine Fe III reduction and offloading
   2 Ferrioxamine-G-fe + Reduced FMN => 2 Fe2+ + 2 Ferrioxamine-G + FMN + 2 H+  (cytosol)
   Genes: UbiB [STM3979]
   MetaNetX MNXR99575

83. Ferrioxamine Fe III reduction and offloading
   2 Ferrioxamine-G-fe + Reduced riboflavin => 2 Fe2+ + 2 Ferrioxamine-G + 2 H+ + Riboflavin  (cytosol)
   Genes: UbiB [STM3979]
   MetaNetX MNXR99576

84. Ferric-dicitrate transport via ABC system (periplasm)
   ATP [cytosol] + Fe(III)hydroxamate [periplasm] + H2O [cytosol] => ADP [cytosol] + Fe(III)hydroxamate [cytosol] + H+ [cytosol] + Phosphate [cytosol]
   Genes: FhuB [STM0194] and FhuC [STM0192] and FhuD [STM0193]
   MetaNetX MNXR99519

85. Fe(III)hydroxamate reductase
   Flavin adenine dinucleotide reduced + 2 Fe(III)hydroxamate => Flavin adenine dinucleotide oxidized + 2 Fe2+ + 2 Fe(III)hydoxamate, unloaded + 2 H+  (cytosol)
   MetaNetX MNXR99514

86. Fe(III)hydroxamate unloaded secretion
   Fe(III)hydoxamate, unloaded [cytosol] + H+ [periplasm] => Fe(III)hydoxamate, unloaded [periplasm] + H+ [cytosol]
   MetaNetX MNXR99517

87. Fe(III)hydroxamate unloaded secretion (extracellular)
   Fe(III)hydoxamate, unloaded [periplasm] + H+ [periplasm] => Fe(III)hydoxamate, unloaded [extracellular space] + H+ [cytosol]
   MetaNetX MNXR99518

88. Fe(III) hydroxamate Fe-loading reaction (spontaneaous)
   Iron (Fe3+) + Fe(III)hydoxamate, unloaded => Fe(III)hydroxamate  (extracellular space)
   Genes: none (spontaneous)
   MetaNetX MNXR99520

89. Fe(III)hydroxamate reductase
   2 Fe(III)hydroxamate + Reduced FMN => 2 Fe2+ + 2 Fe(III)hydoxamate, unloaded + FMN + 2 H+  (cytosol)
   MetaNetX MNXR99515

90. Fe(III)hydroxamate reductase
   2 Fe(III)hydroxamate + Reduced riboflavin => 2 Fe2+ + 2 Fe(III)hydoxamate, unloaded + 2 H+ + Riboflavin  (cytosol)
   MetaNetX MNXR99516

91. Aerobactin reductase
   2 Aerobactin + Flavin adenine dinucleotide reduced => 2 Aerobactin minus Fe3 + Flavin adenine dinucleotide oxidized + 2 Fe2+ + 2 H+  (cytosol)
   MetaNetX MNXR95924

92. Aerobactin secretion (to periplasm)
   Aerobactin minus Fe3 [cytosol] + H+ [periplasm] => Aerobactin minus Fe3 [periplasm] + H+ [cytosol]
   MetaNetX MNXR95931

93. Aerobactin reductase
   2 Aerobactin + Reduced FMN => 2 Aerobactin minus Fe3 + 2 Fe2+ + FMN + 2 H+  (cytosol)
   MetaNetX MNXR95925

94. Aerobactin reductase
   2 Aerobactin + Reduced riboflavin => 2 Aerobactin minus Fe3 + 2 Fe2+ + 2 H+ + Riboflavin  (cytosol)
   MetaNetX MNXR95926

95. Aerobactin Fe-loading reaction (spontaneous)
   Aerobactin minus Fe3 + Iron (Fe3+) => Aerobactin  (extracellular space)
   Genes: none (spontaneous)
   MetaNetX MNXR95928

96. Cyanide sulfurtransferase (periplasmic), EC 2.8.1.1
   Hydrogen cyanide + Thiosulfate => H+ + Sulfite + Thiocyanate  (periplasm)
   Genes: PspE [STM1686]
   Rhea 16883, 16884; KEGG R01931; MetaNetX MNXR138187

97. Fe-enterobactin transport via ABC system (periplasm), EC 3.6.3.34
   ATP [cytosol] + Fe-enterobactin [periplasm] + H2O [cytosol] => ADP [cytosol] + Fe-enterobactin [cytosol] + H+ [cytosol] + Phosphate [cytosol]
   Genes: FepB [STM0594] and FepC [STM0590] and FepD [STM0592] and FepG [STM0591]
   MetaNetX MNXR99546

98. Fe-enterobactin reduction (Fe(III)-unloading)
   Flavin adenine dinucleotide reduced + 2 Fe-enterobactin => 2 Enterochelin + Flavin adenine dinucleotide oxidized + 2 Fe2+ + 2 H+  (cytosol)
   Genes: Fes [STM0586]
   MetaNetX MNXR99543

99. Enterobactin hydrolase
   Enterochelin + H2O => 2-3-dihydroxybenzoylserine trimer  (cytosol)
   Genes: IroD [STM2775] or Fes [STM0586]
   MetaNetX MNXR97938

100. Glycosyl transferase
   Enterochelin + UDPglucose => Enterobactin monoglycosylated + H+ + UDP  (cytosol)
   Genes: IroB [STM2773]
   MetaNetX MNXR142828

101. Glycosyl transferase
   Enterobactin monoglycosylated + UDPglucose => H+ + Salmochelin-S4 + UDP  (cytosol)
   Genes: IroB [STM2773]
   MetaNetX MNXR142829

102. Fe-enterobactin reduction (Fe(III)-unloading)
   2 Fe-enterobactin + Reduced FMN => 2 Enterochelin + 2 Fe2+ + FMN + 2 H+  (cytosol)
   Genes: Fes [STM0586]
   MetaNetX MNXR99544

103. Fe-enterobactin reduction (Fe(III)-unloading)
   2 Fe-enterobactin + Reduced riboflavin => 2 Enterochelin + 2 Fe2+ + 2 H+ + Riboflavin  (cytosol)
   Genes: Fes [STM0586]
   MetaNetX MNXR99545

104. Ferroxamine transport via ABC system (periplasm)
   ATP [cytosol] + Generic ferrioxamine-Fe-III [periplasm] + H2O [cytosol] => ADP [cytosol] + Generic ferrioxamine-Fe-III [cytosol] + H+ [cytosol] + Phosphate [cytosol]
   Genes: FhuB [STM0194] and FhuC [STM0192] and FhuD [STM0193]
   MetaNetX MNXR143100

105. Ferroxamine reductase
   Flavin adenine dinucleotide reduced + 2 Generic ferrioxamine-Fe-III => Flavin adenine dinucleotide oxidized + 2 Fe2+ + 2 Ferroxamine minus Fe(3) + 2 H+  (cytosol)
   Genes: UbiB [STM3979]
   MetaNetX MNXR143097

106. Ferroxamine (minus Fe3) secretion (to periplasm)
   Ferroxamine minus Fe(3) [cytosol] + H+ [periplasm] => Ferroxamine minus Fe(3) [periplasm] + H+ [cytosol]
   MetaNetX MNXR99555

107. Ferroxamine (minus Fe3) secretion (to extracellular)
   Ferroxamine minus Fe(3) [periplasm] + H+ [periplasm] => Ferroxamine minus Fe(3) [extracellular space] + H+ [cytosol]
   MetaNetX MNXR99554

108. Ferroxamine Fe3-loading reaction (spontaneous)
   Iron (Fe3+) + Ferroxamine minus Fe(3) => Generic ferrioxamine-Fe-III  (extracellular space)
   Genes: none (spontaneous)
   MetaNetX MNXR143101

109. Ferroxamine reductase
   2 Generic ferrioxamine-Fe-III + Reduced FMN => 2 Fe2+ + 2 Ferroxamine minus Fe(3) + FMN + 2 H+  (cytosol)
   Genes: UbiB [STM3979]
   MetaNetX MNXR143098

110. Ferroxamine reductase
   2 Generic ferrioxamine-Fe-III + Reduced riboflavin => 2 Fe2+ + 2 Ferroxamine minus Fe(3) + 2 H+ + Riboflavin  (cytosol)
   Genes: UbiB [STM3979]
   MetaNetX MNXR143099

111. Ferroxidase, EC 1.16.3.1
   4 Fe2+ + 4 H+ + O2 => 4 Iron (Fe3+) + 2 H2O  (periplasm)
   Genes: CueO [STM0168]
   Rhea 11437, 11149; KEGG R00078; MetaNetX MNXR99561

112. Cadmium (Cd+2) ABC transporter (periplasm), EC 3.6.3.46, 3.6.3.3
   ATP [cytosol] + Cadmium [cytosol] + H2O [cytosol] => ADP [cytosol] + Cadmium [periplasm] + H+ [cytosol] + Phosphate [cytosol]
   Genes: ZntA [STM3576]
   Rhea 12134, 12135; MetaNetX MNXR96495

113. Cadmium (+2) transport in via permease (no H+)
   Cadmium [periplasm] => Cadmium [cytosol]
   Genes: YgiE [STM3190]
   Rhea 28709, 28708; MetaNetX MNXR96499

114. Cadmium (Cd+2) transport out via proton antiport (periplasm)
   Cadmium [cytosol] + H+ [periplasm] => Cadmium [periplasm] + H+ [cytosol]
   Genes: YbgR [STM0758] or YiiP [STM4061]
   Rhea 28740, 28741; MetaNetX MNXR96497

115. Cobalt (Co+2) ABC transporter (periplasm)
   ATP [cytosol] + Co2+ [cytosol] + H2O [cytosol] => ADP [cytosol] + Co2+ [periplasm] + H+ [cytosol] + Phosphate [cytosol]
   Genes: ZntA [STM3576]
   Rhea 32782, 32779; MetaNetX MNXR96819

116. Cobalt transport in via permease (no H+)
   Co2+ [periplasm] => Co2+ [cytosol]
   Genes: YgiE [STM3190] or CorA [STM3952]
   Rhea 28579, 28580; MetaNetX MNXR96821

117. Cobalt (Co+2) transport out via proton antiport (periplasm)
   Co2+ [cytosol] + H+ [periplasm] => Co2+ [periplasm] + H+ [cytosol]
   Genes: YiiP [STM4061] or YbgR [STM0758]
   MetaNetX MNXR96820

118. Cobalt II transport via ABC system periplasm I
   ATP [cytosol] + Co2+ [periplasm] + H2O [cytosol] => ADP [cytosol] + Co2+ [cytosol] + H+ [cytosol] + Phosphate [cytosol]
   Genes: CbiM [STM2023] and CbiN [STM2022] and CboQ [STM2021] and CbiO [STM2020]
   Rhea 32779, 32780; MetaNetX MNXR96862

119. Cobalt transport in via permease (no H+)
   Co2+ [periplasm] <=> Co2+ [cytosol]
   Genes: CbiM [STM2023] and CbiN [STM2022]
   Rhea 28579, 28580; MetaNetX MNXR96821

120. Potassium ABC transporter (periplasm), EC 3.6.3.10, 3.6.3.12
   ATP [cytosol] + H2O [cytosol] + Potassium [periplasm] => ADP [cytosol] + H+ [cytosol] + Potassium [cytosol] + Phosphate [cytosol]
   Genes: KdpA [STM0706] and KdpB [STM0705] and KdpC [STM0704]
   Rhea 16777, 16778; MetaNetX MNXR100657

121. Potassium transport out via proton antiport (periplasm)
   H+ [periplasm] + Potassium [cytosol] => H+ [cytosol] + Potassium [periplasm]
   Genes: KefB [STM3457] or KefC [STM0086] or ChaA [STM1771] or MdfA [STM0866]
   Rhea 29470, 29467; MetaNetX MNXR100939

122. Potassium transport in via proton symport (periplasm)
   H+ [periplasm] + Potassium [periplasm] => H+ [cytosol] + Potassium [cytosol]
   Genes: Kup [STM3880] or (SapD [STM1695] and TrkA [STM3409] and TrkH [STM3986])
   Rhea 28490, 28493; MetaNetX MNXR100951

123. Manganese (Mn+2) transport out via proton antiport (periplasm)
   H+ [periplasm] + Manganese [cytosol] => H+ [cytosol] + Manganese [periplasm]
   Genes: YiiP [STM4061] or YbgR [STM0758]
   MetaNetX MNXR101669

124. Manganese transport in via permease (no H+)
   Manganese [periplasm] => Manganese [cytosol]
   Genes: YgiE [STM3190]
   Rhea 28702, 28699; MetaNetX MNXR101670

125. Manganese Mn2 transport via ABC system periplasm, EC 3.6.3.35
   ATP [cytosol] + H2O [cytosol] + Manganese [periplasm] => ADP [cytosol] + H+ [cytosol] + Manganese [cytosol] + Phosphate [cytosol]
   Genes: SitA [STM2861] and SitB [STM2862] and SitC [STM2863] and SitD [STM2864]
   Rhea 17365, 17368; MetaNetX MNXR101680

126. Nickle (Ni+2) ABC transporter (periplasm), EC 3.6.3.24
   ATP [cytosol] + H2O [cytosol] + Nickel [cytosol] => ADP [cytosol] + H+ [cytosol] + Nickel [periplasm] + Phosphate [cytosol]
   Genes: ZntA [STM3576]
   Rhea 15560, 15559; MetaNetX MNXR101955

127. Nickel transport via ABC system (uptake, periplasm), EC 3.6.3.24
   ATP [cytosol] + H2O [cytosol] + Nickel [periplasm] => ADP [cytosol] + H+ [cytosol] + Nickel [cytosol] + Phosphate [cytosol]
   Genes: MgtA [STM4456] or (None [STM1255] and None [STM1256] and None [STM1257] and None [STM1258] and None [STM1259])
   Rhea 15557, 15558; MetaNetX MNXR101959

128. Nickle (Ni+2) transport out via proton antiport (periplasm)
   H+ [periplasm] + Nickel [cytosol] => H+ [cytosol] + Nickel [periplasm]
   Genes: YiiP [STM4061] or YbgR [STM0758]
   MetaNetX MNXR101956

129. Nickel (+2) transport in via permease (no H+)
   Nickel [periplasm] => Nickel [cytosol]
   Genes: CorA [STM3952] or NxiA [STM2783]
   Rhea 29833, 29831; MetaNetX MNXR101958

130. Nitrite transport in via proton symport, reversible (periplasm)
   H+ [periplasm] + Nitrite [periplasm] <=> H+ [cytosol] + Nitrite [cytosol]
   Genes: NarK [STM1765] or NirC [STM3476]
   MetaNetX MNXR101984

131. Nitrate transport in via nitrite antiport (periplasm)
   Nitrite [cytosol] + Nitrate [periplasm] => Nitrite [periplasm] + Nitrate [cytosol]
   Genes: NarK [STM1765] or NarU [STM1576]
   Rhea 28746, 28743; MetaNetX MNXR101995

132. Zinc (Zn+2) ABC transporter, efflux (periplasm), EC 3.6.3.5
   ATP [cytosol] + H2O [cytosol] + Zinc [cytosol] => ADP [cytosol] + H+ [cytosol] + Phosphate [cytosol] + Zinc [periplasm]
   Genes: ZntA [STM3576]
   Rhea 20622, 20624; MetaNetX MNXR105277

133. Zinc transport in via permease (no H+)
   Zinc [periplasm] => Zinc [cytosol]
   Genes: YgiE [STM3190]
   Rhea 29353, 29351; MetaNetX MNXR105280

134. Zinc (Zn+2) transport out via proton antiport (periplasm)
   H+ [periplasm] + Zinc [cytosol] => H+ [cytosol] + Zinc [periplasm]
   Genes: YbgR [STM0758] or YiiP [STM4061]
   Rhea 28842, 28840; MetaNetX MNXR105278

135. Zinc (Zn+2) transport via ABC system (periplasm), EC 3.6.3.5
   ATP [cytosol] + H2O [cytosol] + Zinc [periplasm] => ADP [cytosol] + H+ [cytosol] + Phosphate [cytosol] + Zinc [cytosol]
   Genes: ZnuA [STM1891] and ZnuB [STM1893] and None [STM1892_S]
   Rhea 29796, 29798; MetaNetX MNXR105281

Genes: ChaA, YrbG, ZntA, YbgR, YiiP, YgiE, None, YadQ, CorA, CueO, CopA, MntH, C_RS11495, C_RS11490, FepB, FepC, FepD, FepG, FhuB, FhuC, FhuD, KdpA, KdpB, KdpC, Kup, SapD, TrkA, TrkH, KefB, KefC, MdfA, CysA, CysP, CysU, CysW, ModA, ModB, ModC, Sbp, NhaB, NhaA, AmtB, NarK, NirC, NarU, PitA, PstA, PstB, PstC, PstS, ZnuA, ZnuB, CbiM, CbiN, CboQ, CbiO, MgtA, FeoB, SitA, SitB, SitC, SitD, MgtB, NxiA, IroE, CirA, FepA, IroN, TonB, ExbB, ExbD, IroD, Fes, TolC, IroB, UbiB, PspE